# ECSIT complex (ECSIT, NDUFS3, TOMM20)

Organism: Homo sapiens
Source: CORUM
Cell line: HeLa mitochondria; HEK293 mitochondria
Purification: far western blotting; blue native page
Reference: PMID 17344420

Ecsit is a cytosolic adaptor protein essential for inflammatory response and embryonic development via the Toll-like and BMP (bone morphogenetic protein) signal transduction pathways, respectively. Here, a mitochondrial function for Ecsit (an evolutionary conserved signalling intermediate in Toll pathways) in the assembly of mitochondrial complex I (NADH:ubiquinone oxidoreductase) has also been demonstrated. Ecsit isoform 1 copurifies with tandem affinity-purified NDUFAF1.

Subunits (3):
- TOMM20 (translocase of outer mitochondrial membrane 20): Mitochondrial import receptor subunit TOM20 homolog
- ECSIT (ECSIT signaling integrator): Evolutionarily conserved signaling intermediate in Toll pathway, mitochondrial
- NDUFS3 (NADH:ubiquinone oxidoreductase core subunit S3): NADH dehydrogenase [ubiquinone] iron-sulfur protein 3, mitochondrial

Functions: mitochondrion; protein-containing complex assembly
